Organism: Homo sapiens
Category: Metabolite Pathway / Drug Action

Description
Diphenylpyraline is an antihistamine used for the treatment of allergic rhinitis, hay fever, and allergic skin disorders. H1-antihistamines interfere with the agonist action of histamine at the H1 receptor and are administered to attenuate inflammatory process in order to treat conditions such as allergic rhinitis, allergic conjunctivitis, and urticaria. H1-antihistamines act on H1 receptors in T-cells to inhibit the immune response, in blood vessels to constrict dilated blood vessels, and in smooth muscles of lungs and intestines to relax those muscles. H1-antihistamines interfere with the agonist action of histamine at the H1 receptor and are administered to attenuate inflammatory process in order to treat conditions such as allergic rhinitis, allergic conjunctivitis, and urticaria. Reducing the activity of the NF-κB immune response transcription factor through the phospholipase C and the phosphatidylinositol (PIP2) signalling pathways also decreases antigen presentation and the expression of pro-inflammatory cytokines, cell adhesion molecules, and chemotactic factors. Furthermore, lowering calcium ion concentration leads to increased mast cell stability which reduces further histamine release. First-generation antihistamines readily cross the blood-brain barrier and cause sedation and other adverse central nervous system (CNS) effects (e.g. nervousness and insomnia). Second-generation antihistamines are more selective for H1-receptors of the peripheral nervous system (PNS) and do not cross the blood-brain barrier. Consequently, these newer drugs elicit fewer adverse drug reactions.

Proteins
Nuclear factor NF-kappa-B p105 subunit (NFKB1, P19838); Inositol 1,4,5-trisphosphate receptor type 1 (ITPR1, Q14643); Protein kinase C alpha type (PRKCA, P17252); Voltage-dependent P/Q-type calcium channel subunit alpha-1A (CACNA1A, O00555); Voltage-dependent L-type calcium channel subunit beta-1 (CACNB1, Q02641); Voltage-dependent calcium channel subunit alpha-2/delta-2 (CACNA2D2, Q9NY47); Histamine H1 receptor (HRH1, P35367); Phospholipase

Genes in the diagram
PRKCB, GNAQ, PLCB1

Compounds and other labels in the diagram
Antigen; Calcium; diacylglycerol; Diphenylpyraline; Histamine; Inhibition; Inositol 1,4,5-trisphosphate; Phosphatidylinositol 4,5-bisphosphate; Protein

References
PMID 22035879, PMID 7913608, PMID 2174351, PMID 29126136, PMID 11118617, PMID 10760467, PMID 9628581, PMID 7945203, PMID 7852357, PMID 7500840, PMID 11176968, PMID 10049321, PMID 8898206, PMID 1385409, PMID 1309651, PMID 7916667, PMID 9880589, PMID 10766861

Pathway: Diphenylpyraline H1-Antihistamine Immune Response Action Pathway (SMP0175106)